Nafcillin sodium (USP)
KEGG drug D00928
Also called: Nafcillin sodium monohydrate; Unipen (TN)

Properties
* Formula: C21H21N2O5S. Na. H2O
* Exact mass: 454.1175
* Mol weight: 454.47

Efficacy
* Antibacterial, Cell wall biosynthesis inhibitor

Targets
* penicillin binding protein

Pathways of the targets
* Peptidoglycan biosynthesis (ko00550)

Interactions
* CYP induction: CYP1A2, CYP3A
* Drug interaction

Class
* Antibacterial
* DG01710  beta-Lactam antibiotic
* DG01713  Penicillin skeleton group
* DG01480  Penicillin
* DG01779  beta-Lactamase resistant penicillin

Products
* NAFCILLIN (Athenex Pharmaceutical Division), NAFCILLIN (Avenacy), NAFCILLIN (Eugia US LLC), NAFCILLIN (Eugia US LLC), NAFCILLIN (Eugia US LLC), NAFCILLIN (Eugia US LLC), NAFCILLIN (Fresenius Kabi USA), NAFCILLIN (Fresenius Kabi USA), NAFCILLIN (Fresenius Kabi USA), NAFCILLIN (Heritage Pharmaceuticals Inc. d/b/a/ Avet Pharmaceuticals), NAFCILLIN (NorthStar Rx), NAFCILLIN (NorthStar Rx), NAFCILLIN (Sagent Pharmaceuticals), NAFCILLIN (WG Critical Care), NAFCILLIN (WG Critical Care), NAFCILLIN SODIUM (Armas Pharmaceuticals), NAFCILLIN SODIUM (ONESOURCE SPECIALTY PHARMA LIMITED)

Classification
* Anatomical Therapeutic Chemical (ATC) classification > J ANTIINFECTIVES FOR SYSTEMIC USE > J01 ANTIBACTERIALS FOR SYSTEMIC USE > J01C BETA-LACTAM ANTIBACTERIALS, PENICILLINS > J01CF Beta-lactamase resistant penicillins > J01CF06 Nafcillin
* USP drug classification > Antibacterials > Beta-lactam, Penicillins > Nafcillin
* Drug groups > Antibacterial > DG01710  beta-Lactam antibiotic > DG01713  Penicillin skeleton group > DG01480  Penicillin > DG00544  Nafcillin
* Drug groups > Antibacterial > DG01779  beta-Lactamase resistant penicillin > DG00544  Nafcillin
* Drug classes > Antibacterial > DG01480  Penicillin
* Antimicrobials > Antibacterials > Cell wall biosynthesis inhibitor, beta-lactam > beta-Lactamase resistant penicillin

Comment
* ATC code: J01CF06
* Chemical structure group: DG00544
* Product (DG00544): D00928<US>

Cross-references
* CAS: 7177-50-6
* PubChem: 7847991
* LigandBox: D00928
* J-GLOBAL: J1.591.907H
